Pathway figure: PI3K/Akt/mTOR pathway in mediating endocrine resistance: concept to clinic
Paper: Role of PI3K/Akt/mTOR pathway in mediating endocrine resistance: concept to clinic. Aglaia Skolariki, et al. Explor Target Antitumor Ther. 2022;3(2):172-199. PMC9400772, F2

Caption: Mechanisms of hyperglycemia-mediated PI3K inhibitor resistance. Constitutively active PI3Kα leads to the transport of GLUT4 vesicles to the cell membrane, causing glucose uptake into cancer cells. PI3K inhibition limits downstream pathway activation in tumor and non-tumor cells. GLUT4 vesicles are no longer transferred to the cell membrane as an on-target negative consequence, leading to extracellular hyperglycemia. This stimulates excess insulin secretion in pancreatic beta cells, binding to IRs on cancer cells. Overactivation of the IR overcomes the PI3Ki effect, partially reactivating the PI3K/Akt/mTOR pathway. This effect can also be mediated by exogenous insulin. Minimizing hyperglycemia through fasting, metformin or SGLT-2 inhibition reduces insulin secretion, restoring the effectiveness of PI3K inhibition. GLUT4: glucose transporter type 4; PI3Ki: PI3K inhibition
